# CTP:N,N'-diacetyllegionaminate cytidylyltransferase
KEGG reaction R10182

Equation:
CTP + N,N'-Diacetyllegionaminate <=> CMP-N,N'-diacetyllegionaminate + Diphosphate

Compounds:
  Diphosphate (C00013, H4P2O7)
  CTP (C00063, C9H16N3O14P3)
  N,N'-Diacetyllegionaminate (C20418, C13H22N2O8)
  CMP-N,N'-diacetyllegionaminate (C20419, C22H34N5O15P)

Substrate-product pairs:
  N,N'-Diacetyllegionaminate / CMP-N,N'-diacetyllegionaminate (RC00152)

Pathways:
  Biosynthesis of various nucleotide sugars (map00541)
  Metabolic pathways (map01100)
  Biosynthesis of nucleotide sugars (map01250)

Modules:
  CMP-Leg5Ac7Ac biosynthesis, UDP-BacNAc4NAc => CMP-Leg5Ac7Ac (M01011)

Enzymes:
  CMP-N,N'-diacetyllegionaminic acid synthase (EC 2.7.7.82)

Orthologs:
  CMP-N,N'-diacetyllegionaminic acid synthase (legF, ptmB, K18431)

Cross-references:
  RHEA: 34678
